Target: integrin αLβ2
Class: catalytic receptor
Family: Integrins
Subunits: integrin, alpha L subunit (antigen CD11A (p180), lymphocyte function-associated antigen 1; alpha polypeptide)|integrin, beta 2 subunit (complement component 3 receptor 3 and 4 subunit)

Ligands:
- A286982 (inhibitor, inhibition; pIC50 7.4-7.5; human; PMID 11052808)